# FLT1-VEGFA complex

Organism: Homo sapiens
Source: CORUM
Cell line: monocytes (isolated from peripheral venous blood of young healthy individuals)
Purification: anti bait coimmunoprecipitation
Reference: PMID 18079407

Both vascular endothelial growth factor-A (VEGF-A) and placenta growth factor (PlGF-1) bind to VEGFR-1 (FLT1) and activate VEGFR-1-dependent signaling pathways in primary human monocytes, leading to the activation of several intracellular signaling pathways. These pathways are crucial in mediating signalling for monocyte chemotaxis (PMID: 18079407). In contrast, in porcine aortic endothelial cells, activation of VEGFR-1 (FLT1) failed to trigger endothelial cell migration (PMID: 7929439).

Subunits (2):
- FLT1 (fms related receptor tyrosine kinase 1): Vascular endothelial growth factor receptor 1
- VEGFA (vascular endothelial growth factor A): Vascular endothelial growth factor A, long form

Functions: angiogenesis; cell surface receptor protein tyrosine kinase signaling pathway; cell migration; vascular endothelial growth factor signaling pathway; monocyte activation; vascular endothelial growth factor receptor signaling pathway
Drugs: Aflibercept forms a homogenous 1:1 complex with each VEGFA dimer thereby blocking not only the amino acids necessary for VEGFR1/R2 binding but also occludes the heparin-binding site on VEGF165 (PMID: 27234973). Bevacizumab binds to all isoforms of VEGFA. A single bevacizumab molecule can bind both active sites in a single VEGFA dimer and prevents interaction with VEGFR-1 and VEGFR-2 (PMID: 27234973; 24445500). The tyrosine kinase inhibitor axitinib is a selective inhibitor of VEGFR-1 (FLT1), -2 (KDR) and -3 (FLT4). Binding of axitinib to the kinase domain of VEGF receptors stabilizes an inactive conformation of the kinase, thus inhibiting signal transduction by VEGF (PMID: 19876699). Pazopanib (GW786034), is a multitargeted tyrosine kinase inhibitor targeting VEGFR-1, -2, and -3, PDGFR-A, -B, and c-Kit. Pazopanib binds to the ATP pocket of the tyrosine kinase on the internal domain of the receptor, inhibiting activation and downstream VEGFR signaling (PMID: 23359171). Sunitinib (SU11248) is a multitargeted tyrosine kinase inhibitor of VEGFR-1, -2, -3, PDGFRs, KIT, FLT3, RET and CSF-1R. Sunitinib binds to the ATP pocket of the tyrosine kinase on the internal domain of the receptor, inhibiting activation and downstream VEGFR signaling (PMID: 23359171). The anti-angiogenic factor sorafenib targets VEGFR1, -2, and -3 as well as c-Kit, FLT3, GDNF and PDGFR-beta to inhibit VEGF-induced signaling (PMID: 38239196). Nintedanib (BIBF 1120) is a multitargeted tyrosine kinase inhibitor which simultaneously acts on three key receptor families involved in angiogenesis: VEGFR1-3, PDGFRA,-B and FGFR1-4. Nintedanib binds to the ATP pocket of the tyrosine kinase on the internal domain of the receptor, inhibiting activation and downstream VEGFR signaling (PMID: 18559524, 23359171).
